penicillin breakdown in Escherichia coli W
Subsystem of iEC1364_W, a genome-scale metabolic model of Escherichia coli W. It holds 3 reactions and 5 genes.
The model file names no subsystems; reactions are grouped by the subsystem or pathway that their identifiers have in BiGG, VMH, KEGG or MetaCyc, so a group may be only a fragment of its pathway.

1. Penicillin transport via outer membrane porin (PENGt1)
   Penicillin G [extracellular space] <=> Penicillin G [periplasm]
   Genes: phoE [ECW_m0355] or ompF [ECW_m1039] or ompN [ECW_m1509] or ompC [ECW_m2416]

2. Penicillin Amidase (PENAM), EC 3.5.1.11
   H2O + Penicillin G <=> 6 Aminopenicillanic acid + Phenylacetic acid  (periplasm)
   Genes: pac [ECW_m4700]

3. 6 aminopenicillanic acid transport via outer membrane porin (6APAt1)
   6 Aminopenicillanic acid [extracellular space] <=> 6 Aminopenicillanic acid [periplasm]
   Genes: phoE [ECW_m0355] or ompF [ECW_m1039] or ompN [ECW_m1509] or ompC [ECW_m2416]

Genes: phoE, ompF, ompN, ompC, pac